Organism: Oryza sativa subsp. japonica (Rice)

Sub-pathway: dimethylallyl diphosphate from (2E)-4-hydroxy-3-methylbutenyl diphosphate
Step 1 of 1: 4-hydroxy-3-methylbut-2-enyl diphosphate reductase, chloroplastic, gene ISPH (Os03g0731900), UniProt Q6AVG6, EC 1.17.7.4
  isopentenyl diphosphate + 2 oxidized [2Fe-2S]-[ferredoxin] + H2O = (2E)-4-hydroxy-3-methylbut-2-enyl diphosphate + 2 reduced [2Fe-2S]-[ferredoxin] + 2 H(+) [RHEA:24488]
  dimethylallyl diphosphate + 2 oxidized [2Fe-2S]-[ferredoxin] + H2O = (2E)-4-hydroxy-3-methylbut-2-enyl diphosphate + 2 reduced [2Fe-2S]-[ferredoxin] + 2 H(+) [RHEA:24825]
  Cofactors: [4Fe-4S] cluster
  Location: Plastid, chloroplast stroma
  Function: Enzyme of the plastid non-mevalonate pathway for isoprenoid biosynthesis that converts 1-hydroxy-2-methyl-2-(E)-butenyl 4-diphosphate into isopentenyl diphosphate (IPP) and dimethylallyl diphosphate (DMAPP). Is essential for chloroplast development.
  Evidence for the pathway: curator inference

Pathway: dimethylallyl diphosphate biosynthesis (isoprenoid biosynthesis) in Oryza sativa subsp. japonica (Rice).
